Glycogen biosynthesis in Chlamydia abortus (strain DSM 27085 / S26/3) (Chlamydophila abortus)

Class: Glycan biosynthesis

Member: Glycogen synthase, gene glgA (CAB790), UniProt Q5L562, EC 2.4.1.21
  [(1->4)-alpha-D-glucosyl](n) + ADP-alpha-D-glucose = [(1->4)-alpha-D-glucosyl](n+1) + ADP + H(+) [RHEA:18189]
  Evidence for the pathway: by sequence model
Member: 1,4-alpha-glucan branching enzyme GlgB, gene glgB (CAB262), UniProt Q5L6K4, EC 2.4.1.18
  Transfers a segment of a (1->4)-alpha-D-glucan chain to a primary hydroxy group in a similar glucan chain.
  Function: Catalyzes the formation of the alpha-1,6-glucosidic linkages in glycogen by scission of a 1,4-alpha-linked oligosaccharide from growing alpha-1,4-glucan chains and the subsequent attachment of the oligosaccharide to the alpha-1,6 position.
  Evidence for the pathway: by sequence model
